Organism: Bacillus pumilus (strain SAFR-032)

Sub-pathway: L-threonine from L-aspartate
Step 4 of 5: Homoserine kinase, gene thrB (BPUM_2886), UniProt A8FH24, EC 2.7.1.39
  L-homoserine + ATP = O-phospho-L-homoserine + ADP + H(+) [RHEA:13985]
  Location: Cytoplasm
  Function: Catalyzes the ATP-dependent phosphorylation of L-homoserine to L-homoserine phosphate.
  Evidence for the pathway: by sequence model

Pathway: L-threonine biosynthesis (amino-acid biosynthesis) in Bacillus pumilus (strain SAFR-032).
